Pathway figure: Tip60-H2Av module regulates Notch signaling pathway in a two-tier fashion
Paper: The Drosophila histone variant H2Av facilitates Notch signaling activity in a two-tier regulatory fashion. Yao Chen, et al. Cell Commun Signal. 2025;23(NA). PMC12220669, F8
Automatic matches of the figure's words to Homo sapiens gene names (unchecked): PSMB6, YY1, DLL1, SRRT, RBPJ, KAT5, ERVK-9, ERVK-11, ERVK-19, SGCG

Caption: The Tip60-H2Av module regulates Notch signaling pathway in a two-tier fashion. The Tip60-H2Av module plays a dual role in the Notch pathway: (i) In the Notch signal receiving cells, the Tip60 complex acetylates H2Av (H2Avac) and facilitates its integration into nucleosomes within the enhancer region of Notch target genes. H2Avac promotes an open chromatin state on the enhancer region of Notch targets, leading to increased transcription of target genes such as Cut, Wg, and E (spl)-complex. (ii) The Tip60-H2Av module promotes the expression of transcription factor Su(H), thereby further enhancing Notch signaling pathway activity
